Delay, Ovarian maturation leads to Increase, Body volume of female adults
Key event relationship 2739, AOP-Wiki
Upstream event: Delay, Ovarian maturation
Downstream event: Increase, Body volume of female adults

Part of:
- Alcohol dehydrogenase leading to reproductive dysfunction (AOP 465)